(-)-4'-demethyl-deoxypodophyllotoxin 4-hydroxylase
Rhea reaction RHEA:49032

Enzyme classification: EC 1.14.14.132, (-)-4'-demethyl-deoxypodophyllotoxin 4-hydroxylase
Equation: (-)-4'-desmethyl-deoxypodophyllotoxin + reduced [NADPH--hemoprotein reductase] + O2 = 4'-demethylepipodophyllotoxin + oxidized [NADPH--hemoprotein reductase] + H2O + H(+)
Participants:
- (-)-4'-desmethyl-deoxypodophyllotoxin [4'-demethyldeoxypodophyllotoxin]: CHEBI:1729; formula C21H20O7, charge 0; SMILES COc1cc([C@@H]2c3cc4c(cc3C[C@H]3COC(=O)[C@@H]32)OCO4)cc(OC)c1O
- reduced [NADPH--hemoprotein reductase]: GENERIC:11964; reactive part FMNH2 (CHEBI:57618)
- O2 [dioxygen]: CHEBI:15379; formula O2, charge 0; SMILES O=O
- 4'-demethylepipodophyllotoxin: CHEBI:74422; formula C21H20O8, charge 0; SMILES COc1cc([C@@H]2c3cc4c(cc3[C@@H](O)[C@H]3COC(=O)[C@H]23)OCO4)cc(OC)c1O
- oxidized [NADPH--hemoprotein reductase]: GENERIC:11965; reactive part FMN (CHEBI:58210)
- H2O [water]: CHEBI:15377; formula H2O, charge 0; SMILES O
- H(+) [hydron]: CHEBI:15378; formula H, charge 1; SMILES [H+]
Reaction SMILES (left to right): [H][C@]12COC(=O)[C@]1([H])[C@H](C1=CC(OC)=C(O)C(OC)=C1)C1=C(/C=C3/OCO/C3=C/1)C2.CC1=C(C)C=C2C(=C1)NC1=C(NC(=O)NC1=O)N2C[C@H](O)[C@H](O)[C@H](O)COP(=O)([O-])[O-].O=O>>[H][C@]12COC(=O)[C@]1([H])[C@H](C1=CC(OC)=C(O)C(OC)=C1)C1=C(C=C3OCOC3=C1)[C@H]2O.CC1=C(C)C=C2C(=C1)/N=C1/C(=O)[N-]C(=O)N=C1N2C[C@H](O)[C@H](O)[C@H](O)COP(=O)([O-])[O-].[H]O[H].[H+]
Status: approved, chemically balanced.
Cross-references: MetaCyc RXN-17350; KEGG R11212

Enzymes curated in Swiss-Prot (1 proteins, 1 organisms):
- Sinopodophyllum hexandrum (Himalayan may apple) (Podophyllum hexandrum): CYP82D61, Demethylepipodophyllotoxin synthase (A0A0N7F297; physiological direction left-to-right; experimental; PMID:26359402)

Literature: PMID:26359402
